Subcortical Band Heterotopia
Organism: Homo sapiens
Source: DisGeNet, disease

Members (4):
1. DCX, EML1, MNT, PAFAH1B1